Organism: Novosphingobium aromaticivorans (strain ATCC 700278 / DSM 12444 / CCUG 56034 / CIP 105152 / NBRC 16084 / F199)

Sub-pathway: protein N(6)-(lipoyl)lysine from octanoyl-[acyl-carrier-protein]
Step 1 of 2: Octanoyltransferase, gene lipB (Saro_0094), UniProt Q2GC80, EC 2.3.1.181
  octanoyl-[ACP] + L-lysyl-[protein] = N(6)-octanoyl-L-lysyl-[protein] + holo-[ACP] + H(+) [RHEA:17665]
  Location: Cytoplasm
  Evidence for the pathway: by sequence model
Step 2 of 2: Lipoyl synthase, gene lipA (Saro_1921), UniProt Q2G712, EC 2.8.1.8
  [[Fe-S] cluster scaffold protein carrying a second [4Fe-4S](2+) cluster] + N(6)-octanoyl-L-lysyl-[protein] + 2 oxidized [2Fe-2S]-[ferredoxin] + 2 S-adenosyl-L-methionine + 4 H(+) = [[Fe-S] cluster scaffold protein] + N(6)-[(R)-dihydrolipoyl]-L-lysyl-[protein] + 4 Fe(3+) + 2 hydrogen sulfide + 2 5'-deoxyadenosine + 2 L-methionine + 2 reduced [2Fe-2S]-[ferredoxin] [RHEA:16585]
  Cofactors: [4Fe-4S] cluster
  Location: Cytoplasm
  Function: Catalyzes the radical-mediated insertion of two sulfur atoms into the C-6 and C-8 positions of the octanoyl moiety bound to the lipoyl domains of lipoate-dependent enzymes, thereby converting the octanoylated domains into lipoylated derivatives.
  Evidence for the pathway: by sequence model

Pathway: protein lipoylation via endogenous pathway (protein modification) in Novosphingobium aromaticivorans (strain ATCC 700278 / DSM 12444 / CCUG 56034 / CIP 105152 / NBRC 16084 / F199).
